RHEA:36939: tetradecanoyl-CoA + 2 Fe(II)-[cytochrome b5] + O2 + 2 H(+) = (9Z)-tetradecenoyl-CoA + 2 Fe(III)-[cytochrome b5] + 2 H2O

Left side:
- tetradecanoyl-CoA [myristoyl-CoA(4−)]: CHEBI:57385; formula C35H58N7O17P3S, charge -4; SMILES CCCCCCCCCCCCCC(=O)SCCNC(=O)CCNC(=O)[C@H](O)C(C)(C)COP(=O)([O-])OP(=O)([O-])OC[C@H]1O[C@@H](n2cnc3c(N)ncnc32)[C@H](O)[C@@H]1OP(=O)([O-])[O-]
- O2 [dioxygen]: CHEBI:15379; formula O2, charge 0; SMILES O=O
- 2 x Fe(II)-[cytochrome b5]: GENERIC:10438; reactive part Fe(2+) (CHEBI:29033)
- 2 x H(+) [hydron]: CHEBI:15378; formula H, charge 1; SMILES [H+]
Right side:
- (9Z)-tetradecenoyl-CoA [(9Z)-myristoleoyl-CoA(4−)]: CHEBI:65060; formula C35H56N7O17P3S, charge -4; SMILES CCCC/C=C\CCCCCCCC(=O)SCCNC(=O)CCNC(=O)[C@H](O)C(C)(C)COP(=O)([O-])OP(=O)([O-])OC[C@H]1O[C@@H](n2cnc3c(N)ncnc32)[C@H](O)[C@@H]1OP(=O)([O-])[O-]
- 2 x Fe(III)-[cytochrome b5]: GENERIC:10439; reactive part Fe(3+) (CHEBI:29034)
- 2 x H2O [water]: CHEBI:15377; formula H2O, charge 0; SMILES O
Reaction SMILES (left to right): CCCCCCCCCCCCCC(=O)SCCNC(=O)CCNC(=O)[C@H](O)C(C)(C)COP(=O)([O-])OP(=O)([O-])OC[C@H]1O[C@@H](N2C=NC3=C2N=CN=C3N)[C@H](O)[C@@H]1OP(=O)([O-])[O-].[Fe+2].[Fe+2].O=O.[H+].[H+]>>CCCC/C=C\CCCCCCCC(=O)SCCNC(=O)CCNC(=O)[C@H](O)C(C)(C)COP(=O)([O-])OP(=O)([O-])OC[C@H]1O[C@@H](N2C=NC3=C2N=CN=C3N)[C@H](O)[C@@H]1OP(=O)([O-])[O-].[Fe+3].[Fe+3].[H]O[H].[H]O[H]
Status: approved, chemically balanced.

Enzymes curated in Swiss-Prot (1 proteins, 1 organisms):
- Caenorhabditis elegans: fat-5, Delta(9)-fatty-acid desaturase fat-5 (G5ED44; physiological direction left-to-right; experimental; PMID:10872837)

Literature: PMID:10872837
